BioModels BIOMD0000000150: Morris2002_CellCycle_CDK2Cyclin

Organism: Saccharomyces cerevisiae
Publication: PMID 11959850
Annotated as: KEGG ko04110, GO:0000278, Reactome REACT_152

Notes from the original DOCQS curator:
In this version of the CDK2/Cyclin A complex activation there is discrepancy in the first curve which plots the binding reaction of CDK2 and Cyclin A expressed in E. coli. With the published rate constants the simulation does not match the published graph (Fig.1B) in Morris MC. et al. J Biol Chem. 277(26):23847-53 .
Notes from BioModels DB curator:
Although the parameters are those reported in the table I for CDK2/Cyclin A, the total fluorescence follows exactly the curve reported in the paper for CDK2/Cyclin H in figure 1B. Either the plot legend or the table is wrong.


Species
- CDK2cycA: initial 0; UniProt P00546 CDC28; InterPro IPR015453
- CyclinA: initial 4e-07; InterPro IPR015453
- Cdk2: initial 1e-07; UniProt P00546 CDC28
- CDK2cycA_star_: initial 0; UniProt P00546 CDC28; InterPro IPR015453

Reactions
1. Binding: Cdk2 + CyclinA <=> CDK2cycA
   rate = kf * Cdk2 * CyclinA * geometry - kb * CDK2cycA * geometry
   with kf = 1.9e+07, kb = 25
   GO:0006461, GO:0030332
   kf = 19/sec/uM and kb = 25/sec Morris et al 2002 JBC 277(26): 23847--23853 Table pp.23849
2. Activation: CDK2cycA <=> CDK2cycA_star_
   rate = kf * CDK2cycA * geometry - kb * CDK2cycA_star_ * geometry
   with kf = 0.813, kb = 0.557
   GO:0004693
   Morris et al 2002 JBC 277(26): 23847--23853 kf and kb values not published kobs2 = 2.5 +- 0.1 /sec kf=0.813/sec and kb=0.557/sec used simulation

Rules and equations
- total_fluorescence = CDK2cycA * 599990 * 1000000 / 43200 + CDK2cycA_star_ * 599990 * 1000000 / 43200 + basal_fluorescence

Parameters
basal_fluorescence = 1.21211